# N-(6-Oxo-6H-dibenzo[b,d]pyran-2-yl)methanesulfonamide
KEGG compound C14927

[Properties]
Formula: C14H11NO4S
Exact mass: 289.0409
Mol weight: 289.3064

[Cross-references]
CAS: 7155-03-5
PubChem: 17395925
ChEBI: 79452
NIKKAJI: J2.790.728H
